Reaction: Octadecanoyl-ACP (MNXM162484) + H2O (WATER) = octadecanoate (MNXM236) + ACP (MNXM740696)
Not balanced or not checked.
Compounds:
- Octadecanoyl-ACP (MNXM162484; seedM:cpd15268)
- H2O (WATER; mnx:WATER), H2O, charge 0, SMILES [H]O[H]
- octadecanoate (MNXM236; chebi:25629), C18H35O2, charge -1, SMILES CCCCCCCCCCCCCCCCCC(=O)[O-]
- ACP (MNXM740696; seedM:cpd11493)

The same reaction in each source database:
- ModelSEED: H2O + Octadecanoyl-ACP = ocdca + ACP

Names: R08163; Acyl-[acyl-carrier-protein] hydrolase; fatty-acyl-ACP hydrolase; oleoyl-[acyl-carrier-protein] hydrolase
EC numbers: 3.1.2.14 (oleoyl-[acyl-carrier-protein] hydrolase)
Source identifiers: ModelSEED rxn09456
MetaNetX MNXR136038
